Relations of Homo sapiens SLC25A17 in Comparative Toxicogenomics Database, through Pathway Commons
This database curates links between chemicals and genes. Its gene-to-gene pairs are inferred by rule, often only because both genes are linked to the same chemical, so the cited papers may not show a direct effect.

SLC25A17 has its state changed by AQP7 [PMID 11972053, 32406909]; AQP9 [PMID 11972053, 19341753, 32406909]; AS3MT [PMID 28537708, 32406909]; CTSL [PMID 23968587, 32406909]; GSTO1 [PMID 16930657, 32406909]; PNP [PMID 12928150, 19248796, 32406909]; SLCO1B1 [PMID 16479312, 32406909].
SLC25A17 is affected by Arsenic [PMID 25304211]; Selenium [PMID 19244175]; Zinc deficiency [PMID 18593933]; acrylamide [PMID 32763439]; aristolochic acid A [PMID 33212167]; arsenite(3-) [PMID 32406909]; benzo[a]pyrene [PMID 27901495]; bisphenol A [PMID 26063408, 29275510]; cadmium atom [PMID 35301059]; cisplatin [PMID 27392435]; dicrotophos [PMID 28302478]; hydrogen peroxide [PMID 20044591]; isotretinoin [PMID 20436886]; sunitinib [PMID 31533062]; valproic acid [PMID 23179753, 25979313].
SLC25A17 is in a complex with G3BP1.